Regulon: BES1 regulon
Species: Arabidopsis thaliana
Database: ATRM (Arabidopsis Transcriptional Regulatory Map)
Regulator gene: AT1G19350, Brassinosteroid signaling positive regulator (BZR1) family protein

Activated targets (3):
- IBH1 (AT2G43060), ILI1 binding bHLH 1: PMID 20009022
- SAUR15 (AT4G38850), SAUR-like auxin-responsive protein family: PMID 15680330, 18599455, 17699623, 14410118
- TCH4 (AT5G57560), Xyloglucan endotransglucosylase/hydrolase family protein: PMID 18467490

Repressed targets (3):
- GPRI1 (AT2G20570), GBF's pro-rich region-interacting factor 1: PMID 21214652
- FLC (AT5G10140), K-box region and MADS-box transcription factor family protein: PMID 18495930
- GLK2 (AT5G44190), GOLDEN2-like 2: PMID 21214652
